Methyl-coenzyme M reduction in Methanosarcina barkeri (strain Fusaro / DSM 804)

Class: One-carbon metabolism

Sub-pathway: methane from methyl-coenzyme M
Step 1 of 1: Methyl-coenzyme M reductase subunit alpha, gene mcrA (Mbar_A0893), UniProt P07962, EC 2.8.4.1
  coenzyme B + methyl-coenzyme M => coenzyme M-coenzyme B heterodisulfide + methane [RHEA:12532]
  Cofactors: coenzyme F430
  Location: Cytoplasm
  Evidence for the pathway: by similarity
Step 1 of 1: Methyl-coenzyme M reductase subunit beta, gene mcrB (Mbar_A0897), UniProt P07955, EC 2.8.4.1
  coenzyme B + methyl-coenzyme M => coenzyme M-coenzyme B heterodisulfide + methane [RHEA:12532]
  Cofactors: coenzyme F430
  Location: Cytoplasm
  Function: Component of the methyl-coenzyme M reductase (MCR) I that catalyzes the reductive cleavage of methyl-coenzyme M (CoM-S-CH3 or 2-(methylthio)ethanesulfonate) using coenzyme B (CoB or 7-mercaptoheptanoylthreonine phosphate) as reductant which results in the production of methane and the mixed heterodisulfide of CoB and CoM (CoM-S-S-CoB). This is the final step in methanogenesis.
  Evidence for the pathway: by similarity
Step 1 of 1: Methyl-coenzyme M reductase subunit gamma, gene mcrG (Mbar_A0894), UniProt P07964, EC 2.8.4.1
  coenzyme B + methyl-coenzyme M => coenzyme M-coenzyme B heterodisulfide + methane [RHEA:12532]
  Cofactors: coenzyme F430
  Location: Cytoplasm
  Evidence for the pathway: by similarity
